Impacts of Selected Dietary Nutrient Intakes on Skeletal Muscle Insulin Sensitivity and Applications to Early Prevention of Type 2 Diabetes
Impacts of Selected Dietary Nutrient Intakes on Skeletal Muscle Insulin Sensitivity and Applications to Early Prevention of Type 2 Diabetes. Xin Zhang, et al. Adv Nutr. 2021 Jul;12(4):1305-1316. PMC8321846, F2

Multiple amino acids regulate insulin sensitivity in the skeletal muscle. (A) Leucine promotes protein synthesis and inhibits protein degradation through the activation of mTORC1, which, in turn, negatively regulates insulin sensitivity. However, a beneficial effect of leucine on insulin sensitivity is also observed. (B) Isoleucine enhances glucose utilization and lipid accumulation in the skeletal muscle through the inhibition of AMPK. (C) Arginine could stimulate glucose disposal and fatty acid oxidation in an NO-dependent manner and promote protein synthesis through the mTORC1-S6K1 pathway. (D) Methionine restriction is a feasible approach for improving insulin sensitivity in skeletal muscle through regulation of the AMPK-mTORC1-S6K1-IRS1 pathway and the coordinated increase in circulating concentrations of adiponectin, thyroxine (T4), and triiodothyronine (T3). ACC, acetyl-CoA carboxylase; AKT, serine/threonine kinase 1; AMPK, AMP-activated protein kinase; FA, fatty acid; FoxO1, Forkhead box O1; GSK3β, glycogen synthase kinase 3β; IRS1, insulin receptor substrate 1; mTORC1, mammalian target of rapamycin complex 1; p, phosphorylated; PI3K, phosphatidylinositol 3-kinase; S6K1, S6 kinase 1.

Candidate Mus musculus genes, from OCR of the figure and alias matching: Irs1, fa, Pick1
